Reaction catalysed:
- a 3beta-hydroxysteroid-4alpha-carboxylate + NAD(+) = a 3-oxosteroid + CO2 + NADH
Rhea reactions: a 3beta-hydroxysteroid-4alpha-carboxylate + NAD(+) = a 3-oxosteroid + CO2 + NADH (RHEA:34775); 4alpha-carboxy-4beta,14alpha-dimethyl-9beta,19-cyclo-5alpha-ergost-24(24(1))-en-3beta-ol + NAD(+) = cycloeucalenone + CO2 + NADH (RHEA:59016)
Pathways recorded on its proteins:
- Steroid biosynthesis; zymosterol biosynthesis; zymosterol from lanosterol (2)

Swiss-Prot proteins (2 in 1 organisms):
- Arabidopsis thaliana (Mouse-ear cress): 3BETAHSD/D1 (Q9FX01), 3BETAHSD/D2 (Q67ZE1)

This is EC 1.1.1.418, plant 3beta-hydroxysteroid-4alpha-carboxylate 3-dehydrogenase (decarboxylating).
Other names: 3beta-hydroxysteroid dehydrogenases/C-4 decarboxylase
Class: Oxidoreductases (EC 1.-.-.-) > Acting on the CH-OH group of donors (EC 1.1.-.-) > With NAD(+) or NADP(+) as acceptor (EC 1.1.1.-)
Comments:
- The enzyme, found in plants, catalyzes multiple reactions during plant sterol biosynthesis.
- Unlike the fungal/animal enzyme EC 1.1.1.170 the plant enzyme is specific for NAD(+).
